Organism: Bos taurus
Assembly: Heterotrimer.

Components:
COL2A1 (Collagen alpha-1(II) chain, UniProt P02459), 1 copy
COL11A1 (Collagen alpha-1(XI) chain (Fragment), UniProt Q28083), 1 copy
COL11A2 (Collagen alpha-2(XI) chain, UniProt Q32S24), 1 copy

Evidence: biological system reconstruction evidence based on inference from background scientific knowledge used in manual assertion (ECO:0005547)
References: PMID 17876790, PMID 1916105

Complex: Collagen type XI trimer variant 1
Complex Portal accession: CPX-3108
Also called: Type XI collagen variant 1

Forms the fibrils of tendon, ligaments and bones, also present in skin. In bones the fibrils are mineralized with calcium hydroxyapatite. Located within heterotypic fibrils and might actually constitute the core of fibrils. May play an important role in fibrillogenesis by controlling lateral growth of collagen II fibrils.

Properties: Triple-helices consisting of about 1000 amino acids per chain forming a coiled coil structure. Each polypeptide forms a left-handed helix in which every third residue, glycine, comes into the center of the superhelix. Propeptides (telopeptides) at both ends of the molecular precursor undergo highly complex fibrillogenesis.

Gene Ontology: extracellular matrix structural constituent (GO:0005201); collagen type XI trimer (GO:0005592); extracellular matrix (GO:0031012)